Imam2011_RhodobacterSphaeroides_MetabolicNetwork (BioModels MODEL1106220000): Fructose and mannose metabolism
Organism: Cereibacter sphaeroides
11 reactions and 12 genes.

1. sorbitol dehydrogenase (RXN0337)
   D-Sorbitol + NAD <=> D-Fructose + NADH + H  (cytosol)
   Genes: RSP_0095 or RSP_0096 or RSP_3704

2. mannitol dehydrogenase (RXN0338)
   Mannitol + NAD <=> D-Fructose + NADH + H  (cytosol)
   Genes: RSP_0096

3. putative fructokinase (RXN0343)
   ATP + D-Fructose => ADP + D-Fructose6-phosphate + H  (cytosol)
   Genes: RSP_2257

4. D-mannose-6-phosphate aldose-ketose-isomerase (RXN0345)
   D-Mannose6-phosphate <=> D-Fructose6-phosphate  (cytosol)
   Genes: RSP_0834 or RSP_4053

5. mannitol dehydrogenase (RXN0341)
   D-Arabitol + NAD <=> D-Ribulose + NADH + H  (cytosol)
   Genes: RSP_0096

6. phosphomannomutase (RXN0346)
   D-Mannose6-phosphate <=> D-Mannose1-phosphate  (cytosol)
   Genes: RSP_0835 or RSP_4052

7. mannose-1-phosphate guanylyltransferase (GDP) (RXN0344)
   GDP + D-Mannose1-phosphate + H <=> Orthophosphate + GDP-mannose  (cytosol)
   Genes: RSP_0834 or RSP_4053

8. NAD-dependent epimerase/dehydratase (RXN0347)
   GDP-mannose <=> GDP-4-dehydro-6-deoxy-D-mannose + H2O  (cytosol)
   Genes: RSP_4109

9. putative nucleotide di-P-sugar epimerase or dehydratase (RXN0348)
   GDP-L-fucose + NADP <=> GDP-4-dehydro-6-deoxy-D-mannose + NADPH + H  (cytosol)
   Genes: RSP_4108

10. 1-phosphofructokinase (RXN0350)
   ATP + D-Fructose1-phosphate => ADP + D-Fructose1,6-bisphosphate + H  (cytosol)
   Genes: RSP_1787

11. triosephosphate isomerase (RXN0351)
   D-Glyceraldehyde3-phosphate <=> Glyceronephosphate  (cytosol)
   Genes: RSP_1947